# Citalopram <=> Citalopram N-oxide
KEGG reaction R08344

Equation:
Citalopram <=> Citalopram N-oxide

Compounds:
* Citalopram (C07572, C20H21FN2O)
* Citalopram N-oxide (C16607, C20H21FN2O2)

Substrate-product pairs:
* Citalopram / Citalopram N-oxide (RC02233)

Pathways:
* Drug metabolism - cytochrome P450 (map00982)

Enzymes:
* unspecific monooxygenase (EC 1.14.14.1)

Orthologs:
* cytochrome P450 family 2 subfamily D6 (CYP2D6, K17712): human 107987478, CYP2D6, CYP2D7

Comment:
* CYP2D6: N-oxidation
* incomplete reaction
